Organism: Arabidopsis thaliana
Assembly: Heterotetramer

Components:
1. myo-inositol hexakisphosphate (CHEBI:17401), 1 copy
2. zinc(2+) (CHEBI:29105), 3 copies
3. ASK11 (SKP1-like protein 11, UniProt O49484), 1 copy
4. TIR1 (Protein TRANSPORT INHIBITOR RESPONSE 1, UniProt Q570C0), 1 copy
5. RBX1A (RING-box protein 1a, UniProt Q940X7), 1 copy
6. CUL1 (Cullin-1, UniProt Q94AH6), 1 copy

Ligands: indole-3-acetic acid (IAA) (CHEBI:16411)
EC: 2.3.2.27
Evidence: biological system reconstruction evidence based on inference from background scientific knowledge used in manual assertion (ECO:0005547)
References: PMID 17410169, PMID 21554755

Complex: SCF(TIR1) ubiquitin ligase complex, variant CUL1-RBX1A-ASK11
Complex Portal accession: CPX-1524
Also called: CRL1 complex; Cullin-RING Ligase 1 complex; Cullin-RING ubiquitin Ligase 1 complex; Cullin-Really Interesting New Gene E3 Ligase 1; Cullin-RING E3 ubiquitin ligase 1; SCF-TIR1 ubiquitin-ligase complex

SCF-TIR1 is a member of the SCF (Skp1-Cullin-F-box) E3 ubiquitin ligase family, which catalyse the last step of ubiquitination cascade, promoting transfer of ubiquitin from an E2 enzyme to form a covalent bond with a substrate lysine. It perceives auxin signal and degrades Aux/IAA transcription repressors.

Properties: CUL1 is elongated and functions as a scaffold in the complex. ASK11 binds to the N-terminal region of CUL1 and acts as an adapter recruiting the F-box protein TIR1 which binds to indole-3-acetic acid (IAA) and the substrate, Aux/IAA transcription repressors. RBX1A binds to the C-terminal cullin-homology domain of CUL1 and recruits E2 enzyme. The leucine-rich repeat domain of TIR1 contains an inositol hexakisphosphate co-factor and recognizes auxin and the Aux/IAA polypeptide substrate through a single surface pocket. Anchored to the base of the TIR1 pocket, auxin binds to a partially promiscuous site. Docked on top of auxin, the Aux/IAA substrate peptide occupies the rest of the TIR1 pocket and completely encloses the hormone-binding site. By filling in a hydrophobic cavity at the protein interface, auxin enhances the TIR1-substrate interactions by acting as a molecular glue.

Gene Ontology: response to auxin (GO:0009733); SCF ubiquitin ligase complex (GO:0019005); auxin-activated signaling pathway (GO:0009734)